Reaction class: C1b-C1b:C5a+*-*+O7a:C1b-C1b; C5a-C7a:C1b+*-*+O7a:C1a+O5a-C1a+O6a
KEGG reaction class RC03159 (atom-type changes at the reaction centre, the different atoms and the matched atoms)

## Substrate-product pairs
- Versicolorone / Versiconol acetate
- 1'-Hydroxyversicolorone / Versiconal hemiacetal acetate

## Reactions
- Versicolorone + NADPH + H+ + Oxygen <=> Versiconol acetate + NADP+ + H2O (R10478)
- 1'-Hydroxyversicolorone + NADPH + H+ + Oxygen <=> Versiconal hemiacetal acetate + NADP+ + H2O (R10477)

## Pathways
- Aflatoxin biosynthesis (rn00254)
- Metabolic pathways (rn01100)
- Biosynthesis of secondary metabolites (rn01110)

## Orthologs
- hydroxyversicolorone monooxygenase [EC:1.14.13.-] (K24855)
